# ADAM17
Organism: Homo sapiens
Protein name: Disintegrin and metalloproteinase domain-containing protein 17

Ligands in cell-cell communication lists:
- TIMP3 (Metalloproteinase inhibitor 3): listed by Cellinker (via LIANA), LRdb, NicheNet v2; PMID 20980382
- TGFA (Protransforming growth factor alpha): listed by Cellinker (via LIANA), NicheNet v2
- AXL (Tyrosine-protein kinase receptor UFO): listed by Cellinker (via LIANA)
- EGFR (Epidermal growth factor receptor): listed by Cellinker (via LIANA)
- ERBB4 (Receptor tyrosine-protein kinase erbB-4): listed by Cellinker (via LIANA); most lists have ligand and receptor the other way round
- ITGA5 (Integrin alpha-5): listed by Cellinker (via LIANA); most lists have ligand and receptor the other way round
- NOTCH1 (Neurogenic locus notch homolog protein 1): listed by Baccin 2019 (via LIANA); most lists have ligand and receptor the other way round